# 3'-cyclic-ADP-D-ribose synthase
EC 4.3.99.7
Also called: 3'cADPR synthase; v2-cADPR synthase; HopAM1; thsB (gene name)

Orthologs
* 3'-cyclic-ADP-D-ribose synthase (hopAM1, K29278)
* 3'-cyclic-ADP-D-ribose synthase (thsB, K29279)
